Lysozyme-like protein 6 (gene LYZL6, UniProt Q29RT1, BMDBP00701)

Organism: Bos taurus
Type: enzyme
EC: 3.2.1.17
General function: Involved in lysozyme activity
Specific function: May be involved sperm-egg plasma membrane adhesion and fusion during fertilization. Exhibits bacteriolytic activity in vitro against Micrococcus luteus and Staphylococcus aureus. Shows weak bacteriolytic activity against Gram-positive bacteria at physiological pH. Bacteriolytic activity is pH-dependent, with a maximum at around pH 5.6 (By similarity).

Associated metabolites:
N-Acetyl-D-glucosamine; Chitin